EC 3.5.2.6: beta-lactamase (BRENDA) (part 42 of 44)
Reaction: A beta-lactam + H2O = a substituted beta-amino acid

Names used (continued):
- BLA; Escherichia coli [Banerjee 2019, Lee 2016]
- Bla-A; Yersinia enterocolitica [Sharma 2006]
- Bla-A (constitutive class A penicillinase); Yersinia frederiksenii, Yersinia intermedia [Mittal 2007]
- Bla-B; Yersinia enterocolitica [Sharma 2006]
- Bla-B (inducible class C cephalosporinase); Yersinia frederiksenii, Yersinia intermedia [Mittal 2007]
- Bla1; Bacillus anthracis [Zhang 2004, Huang 2003]
- Bla2; Bacillus anthracis [Schlesinger 2011]
- BlaA; Yersinia enterocolitica, Mycolicibacterium smegmatis [de la Prieta 2006, Bent 2010, Bansal 2017]
- blaACT-12; Enterobacter cloacae [Porres-Osante 2015]
- blaACT-14; Enterobacter cloacae [Porres-Osante 2015]
- blaACT-15; Enterobacter cloacae [Porres-Osante 2015]
- blaACT-17; Enterobacter cloacae [Porres-Osante 2015]
- blaACT-18; Enterobacter cloacae [Porres-Osante 2015]
- blaACT-19; Enterobacter cloacae [Porres-Osante 2015]
- blaACT-22; Enterobacter cloacae [Porres-Osante 2015]
- BlaB; Elizabethkingia meningoseptica, Yersinia enterocolitica [Garcia-Saez 2003, Bent 2010]
- BlaC; Mycobacterium tuberculosis [Wang 2006, Tremblay 2010, Xu 2012, Chow 2013, Hazra 2014, White 2019]
- BlaC (is an an extended spectrum beta-lactamase); Mycobacterium tuberculosis [Hugonnet 2007]
- blaCMY-126; Citrobacter freundii [Porres-Osante 2015]
- blaCMY-2; Klebsiella pneumoniae [Wei 2015]
- blaCMY-65; Citrobacter freundii [Porres-Osante 2015]
- blaCMY-66; Citrobacter freundii [Porres-Osante 2015]
- blaCMY-67; Citrobacter freundii [Porres-Osante 2015]
- blaCMY-68; Citrobacter freundii [Porres-Osante 2015]
- blaCMY-70; Citrobacter braakii [Porres-Osante 2015]
- blaCMY-71; Citrobacter freundii [Porres-Osante 2015]
- blaCMY-74; Citrobacter braakii [Porres-Osante 2015]
- blaCMY-83; Citrobacter braakii [Porres-Osante 2015]
- blaCMY-93; Citrobacter freundii [Porres-Osante 2015]
- blaCTX-M-14; Klebsiella pneumoniae, Escherichia coli [Li 2015]
- blaCTX-M-15; Escherichia coli, Klebsiella pneumoniae [Li 2015, Wei 2015]
- blaCTX-M-27; Escherichia coli [Li 2015]
- blaCTX-M-55; Escherichia coli [Li 2015]
- blaIMP-4; Klebsiella pneumoniae [Wei 2015]
- blaKPC-2; pBR322 based IG-lambda expression vector, Klebsiella pneumoniae [Hanes 2009, Wei 2015]
- blaLUT-1; Pseudomonas luteola [Doublet 2010]
- BlaMab; Mycobacteroides abscessus [Dubee 2015]
- blaNDM-1; Klebsiella pneumoniae [Wei 2015]
- blaNDM-7; Klebsiella pneumoniae [Kumar 2019]
- blaoxa-1; Acinetobacter baumannii [Schneider 2009]
- blaSHV-1; synthetic construct [Drawz 2009]
- blaSHV-14; Klebsiella pneumoniae [Kumar 2018]
- blaTEM-1; Escherichia coli [Avci 2016, Lee 2016]
- blaToho-11; Escherichia coli [Lee 2016]
- blaVIM-2; Pseudomonas putida [Poirel 2006]
- BS3; Bacillus licheniformis [Fonze 2002]
- CAR-1 enzyme; Pectobacterium carotovorum [Stoczko 2008]
- CARB-3; Pseudomonas aeruginosa [Dubois 2008]
- carbapenem-hydrolysing MBL; Pseudomonas aeruginosa [Garcia-Saez 2008]
- carbapenem-hydrolyzing ambler class D beta-lactamase; Shewanella algae [Heritier 2004]
- carbapenem-hydrolyzing class A beta-lactamase; Serratia fonticola [Henriques 2004]
- carbapenemase; Shewanella livingstonensis, Shewanella frigidimarina, Pseudomonas aeruginosa, Pseudomonas putida, Aeromonas hydrophila, Klebsiella pneumoniae [Poirel 2005b, Juan 2008, Edalucci 2008, Koh 2008, Sevillano 2008, Bebrone 2008, Khan 2014, Wei 2015]
- carbapenemase (UniProt); Acinetobacter baumannii [Che 2014]
- carbapenemase CphA; Aeromonas hydrophila [Garau 2005]
- Carbenicillinase; Pseudomonas aeruginosa [Lim 2001]
- CcrA; Bacteroides fragilis [Zhang 2014]
- Cephalosporinase; Pseudomonas aeruginosa, Escherichia coli, Aeromonas enteropelogenes [Dubois 2008, Samuelsen 2008b, Mammeri 2009, De Luca 2010, Papp-Wallace 2014]
- cephamycinase; Escherichia coli [Papp-Wallace 2014]
- CIA-1; Chryseobacterium indologenes [Matsumoto 2012]
- CKO; Citrobacter koseri [Petrella 2006]
- class A beta-lactamase; Mycolicibacterium fortuitum, Mycobacterium tuberculosis, Bacillus subtilis, Klebsiella pneumoniae, Burkholderia thailandensis, Escherichia coli [Sauvage 2006, Wang 2006, Sauvage 2009, Lee 2011, Hwang 2014, White 2019, Lee 2016]
- class A beta-lactamase CKO-1; Citrobacter koseri [Petrella 2006]
- class A beta-lactamase CKO-2; Citrobacter koseri [Petrella 2006]
- class A beta-lactamase CKO-3; Citrobacter koseri [Petrella 2006]
- class A beta-lactamase CKO-4; Citrobacter koseri [Petrella 2006]
- class A TEM-2 beta-lactamase; Escherichia coli [Adediran 2008]
- class A TEM-2 enzyme; Escherichia coli [Perumal 2008]
- class B beta-lactamase SFB-1; Shewanella frigidimarina [Poirel 2005b]
- class B beta-lactamase SLB-1; Shewanella livingstonensis [Poirel 2005b]
- class B carbapenemase; Pseudomonas aeruginosa [Juan 2008]
- class B metallo-beta-lactamase; Pseudomonas aeruginosa [Cardoso 2008]
- class B metallo-beta-lactamase L-1; Stenotrophomonas maltophilia [Sanschagrin 2005]
- class C beta-lactamase; Serratia marcescens, Psychrobacter immobilis, Pseudomonas fluorescens, Enterobacter cloacae, Klebsiella pneumoniae [Michaux 2008, Wyrembak 2007, Adediran 2008, Perumal 2008, Chen 2009, Fenollar-Ferrer 2008, Oguri 2014]
- class C cephalosporinase; Escherichia coli [Papp-Wallace 2014]
- class C P99 beta-lactamase; Enterobacter cloacae [Pelto 2008]
- class D beta lactamase; Achromobacter sp. sallbros1 [El Salabi 2012]
- class D beta-lactamase; Fusobacterium nucleatum, Escherichia coli, Acinetobacter baumannii [Voha 2006, Che 2014]
- class D OXA-1 beta-lactamase; Escherichia coli [Perumal 2008]
- class D oxacillinase; Pseudomonas aeruginosa [Sevillano 2008]
- CMY-1; Klebsiella pneumoniae [Lee 2004]
- CMY-10; Klebsiella pneumoniae [Lee 2004]
- CMY-37; Citrobacter freundii [Ahmed 2008]
- CphA; Aeromonas hydrophila [Horsfall 2007, Bebrone 2008]
- CTX-M beta-lactamase; Escherichia coli [Perez-Llarena 2008]
- CTX-M-1; Escherichia coli [Perez-Llarena 2008]
- CTX-M-14; Escherichia coli [Ishii 2007]
- CTX-M-64 (a hybrid of CTX-M-15-like and CTX-M-14 beta-lactamases); Shigella sonnei [Nagano 2009]
- CTX-M-64 beta-lactamase; Shigella sonnei [Nagano 2009]
- ESBL; Escherichia coli, Klebsiella pneumoniae, Klebsiella sp., Shigella flexneri, Proteus mirabilis, Pseudomonas aeruginosa, Bacillus licheniformis [Villegas 2004, Kanj 2008, Hu 2008a, Bhattacharjee 2008, Falagas 2008, Samuelsen 2008a, Dubois 2008, David 2008, Kalai Blagui 2008a, Risso 2009, Li 2015]
- Est-Y29 (oligomeric beta-lactamase); Bacteria [Kim 2009]
- EstSRT1; uncultured bacterium [Cha 2016]
- exo-small beta-lactamase; Bacillus licheniformis [Risso 2009]
- extended spectrum beta-lactamase; Pseudomonas aeruginosa, Chryseobacterium indologenes [Kalai Blagui 2008b, Matsumoto 2012]
- extended-spectrum beta-lactamase; Klebsiella oxytoca, Escherichia coli, Klebsiella pneumoniae, Klebsiella aerogenes, Enterobacter hormaechei, Klebsiella sp., Proteus mirabilis, Pseudomonas aeruginosa [Wu 2004, Brinas 2005, Villegas 2004, Ho 2005, Kanj 2008, Bhattacharjee 2008, Yakupogullari 2008, Samuelsen 2008a, Dubois 2008, David 2008, Lee 2011, Li 2015]
- extended-spectrum beta-lactamase TEM-60; Providencia stuartii [Caporale 2004]
- extended-spectrum-beta-lactamase; Pseudomonas aeruginosa [Falagas 2008]
- FEZ-1 metallo-beta-lactamase; Fluoribacter gormanii [Lienard 2007]
- FOX-4; Escherichia coli [Papp-Wallace 2014]
- FUS-1; Fusobacterium nucleatum [Voha 2006]
- GC1 beta-lactamase; Enterobacter cloacae [Kumar 2004]
- GES-1; Pseudomonas aeruginosa [Stewart 2015]
- GES-2; Pseudomonas aeruginosa [Stewart 2015]
- GES-5; Pseudomonas aeruginosa [Stewart 2015]
- GES-5 (an extended-spectrum class A beta-lactamase); Klebsiella pneumoniae [Bae 2007]
- GES-type beta-lactamase; Pseudomonas aeruginosa [Stewart 2015]
- GIM-1; Pseudomonas aeruginosa [Castanheira 2004, Picao 2008]
- ImiS; Aeromonas veronii bv. sobria, Aeromonas veronii [Sharma 2008, Zhang 2014]
- IMP-1; Serratia marcescens, Pseudomonas aeruginosa, Enterobacter cloacae, Pseudomonas putida, Klebsiella pneumoniae, Acinetobacter sp. [Yamaguchi 2005, Kurosaki 2006, Motoshima 2008, Picao 2008, Hiraiwa 2009, Griffin 2011, Mohamed 2011]
- IMP-10; Pseudomonas aeruginosa [Takeda 2008]
- IMP-12; Pseudomonas putida [Docquier 2003]
- IMP-13; Pseudomonas aeruginosa [Picao 2008, Santella 2011]
- IMP-15; Pseudomonas aeruginosa [Garza-Ramos 2008]
- IMP-16; Pseudomonas aeruginosa [Picao 2008]
- IMP-18; Pseudomonas aeruginosa [Picao 2008, Borgianni 2011]
- IMP-2; Acinetobacter baumannii [Yamaguchi 2015]
- IMP-2 MBL; Acinetobacter baumannii [Yamaguchi 2015]
- IMP-9-type metallo-beta-lactamase; Pseudomonas aeruginosa [Chao 2008]
- IMP-like metallo-beta-lactamase; Pseudomonas putida [Docquier 2003]
- IMP-type beta-lactamase; Serratia marcescens [Zhao 2007]

References:
[Lim 2001] Lim, D.; Sanschagrin, F.; Passmore, L.; De Castro, L.; Levesque, R.C.; Strynadka, N.C. Insights into the molecular basis for the carbenicillinase activity of PSE-4 beta-lactamase from crystallographic and kinetic studies (2001), Biochemistry, 40, 395-402.
[Fonze 2002] Fonze, E.; Vanhove, M.; Dive, G.; Sauvage, E.; Frere, J.M.; Charlier, P. Crystal structures of the Bacillus licheniformis BS3 class A beta-lactamase and of the acyl-enzyme adduct formed with cefoxitin (2002), Biochemistry, 41, 1877-1885.
[Kumar 2004] Kumar, S.; Adediran, S.A.; Nukaga, M.; Pratt, R.F. Kinetics of turnover of cefotaxime by the Enterobacter cloacae P99 and GCl beta-lactamases: two free enzyme forms of the P99 beta-lactamase detected by a combination of pre- and post-steady state kinetics (2004), Biochemistry, 43, 2664-2672.
[Garcia-Saez 2003] Garcia-Saez, I.; Hopkins, J.; Papamicael, C.; Franceschini, N.; Amicosante, G.; Rossolini, G.M.; Galleni, M.; Frere, J.M.; Dideberg, O. The 1.5-A structure of Chryseobacterium meningosepticum zinc beta-lactamase in complex with the inhibitor, D-captopril (2003), J. Biol. Chem., 278, 23868-23873.
[Zhang 2004] Zhang, Z.; Palzkill, T. Dissecting the protein-protein interface between beta-lactamase inhibitory protein and class A beta-lactamases (2004), J. Biol. Chem., 279, 42860-42866.
[Huang 2003] Huang, W.; Beharry, Z.; Zhang, Z.; Palzkill, T. A broad-spectrum peptide inhibitor of beta-lactamase identified using phage display and peptide arrays (2003), Protein Eng., 16, 853-860.
[Wu 2004] Wu, S.W.; Liang, Y.H.; Su, X.D. Expression, purification and crystallization of an extended-spectrum beta-lactamase from Klebsiella oxytoca (2004), Acta Crystallogr. Sect. D, 60, 326-328.
[Lee 2004] Lee, S.J.; Kim, J.Y.; Jung, H.I.; Suh, P.G.; Lee, H.S.; Lee, S.H.; Cha, S.S. Crystallization and preliminary X-ray crystallographic analyses of CMY-1 and CMY-10, plasmidic class C beta-lactamases with extended substrate spectrum (2004), Acta Crystallogr. Sect. D, 60, 382-384.
[Heritier 2004] Heritier, C.; Poirel, L.; Nordmann, P. Genetic and biochemical characterization of a chromosome-encoded carbapenem-hydrolyzing ambler class D beta-lactamase from Shewanella algae (2004), Antimicrob. Agents Chemother., 48, 1670-1675.
[Henriques 2004] Henriques, I.; Moura, A.; Alves, A.; Saavedra, M.J.; Correia, A. Molecular characterization of a carbapenem-hydrolyzing class A beta-lactamase, SFC-1, from Serratia fonticola UTAD54 (2004), Antimicrob. Agents Chemother., 48, 2321-2324.
[Caporale 2004] Caporale, B.; Franceschini, N.; Perilli, M.; Segatore, B.; Rossolini, G.M.; Amicosante, G. Biochemical characterization of laboratory mutants of extended-spectrum beta-lactamase TEM-60 (2004), Antimicrob. Agents Chemother., 48, 3579-3582.
[Castanheira 2004] Castanheira, M.; Toleman, M.A.; Jones, R.N.; Schmidt, F.J.; Walsh, T.R. Molecular characterization of a beta-lactamase gene, blaGIM-1, encoding a new subclass of metallo-beta-lactamase (2004), Antimicrob. Agents Chemother., 48, 4654-4661.
[Brinas 2005] Brinas, L.; Moreno, M.A.; Teshager, T.; Saenz, Y.; Porrero, M.C.; Dominguez, L.; Torres, C. Monitoring and characterization of extended-spectrum beta-lactamases in Escherichia coli strains from healthy and sick animals in Spain in 2003 (2005), Antimicrob. Agents Chemother., 49, 1262-1264.
[Sauvage 2006] Sauvage, E.; Fonze, E.; Quinting, B.; Galleni, M.; Frere, J.M.; Charlier, P. Crystal structure of the Mycobacterium fortuitum class A beta-lactamase: structural basis for broad substrate specificity (2006), Antimicrob. Agents Chemother., 50, 2516-2521.
[Voha 2006] Voha, C.; Docquier, J.D.; Rossolini, G.M.; Fosse, T. Genetic and biochemical characterization of FUS-1 (OXA-85), a narrow-spectrum class D beta-lactamase from Fusobacterium nucleatum subsp. polymorphum (2006), Antimicrob. Agents Chemother., 50, 2673-2679.
[Wang 2006] Wang, F.; Cassidy, C.; Sacchettini, J.C. Crystal structure and activity studies of the Mycobacterium tuberculosis beta-lactamase reveal its critical role in resistance to beta-lactam antibiotics (2006), Antimicrob. Agents Chemother., 50, 2762-2771.
[Villegas 2004] Villegas, M.V.; Correa, A.; Perez, F.; Miranda, M.C.; Zuluaga, T.; Quinn, J.P.; Quinn, J.P. Prevalence and characterization of extended-spectrum beta-lactamases in Klebsiella pneumoniae and Escherichia coli isolates from Colombian hospitals (2004), Diagn. Microbiol. Infect. Dis., 49, 217-222.
[Petrella 2006] Petrella, S.; Renard, M.; Ziental-Gelus, N.; Clermont, D.; Jarlier, V.; Sougakoff, W. Characterization of the chromosomal class A beta-lactamase CKO from Citrobacter koseri (2006), FEMS Microbiol. Lett., 254, 285-292.
[Sharma 2006] Sharma, S.; Mittal, S.; Mallik, S.; Virdi, J.S. Molecular characterization of beta-lactamase genes blaA and blaB of Yersinia enterocolitica biovar 1A (2006), FEMS Microbiol. Lett., 257, 319-327.
[Sanschagrin 2005] Sanschagrin, F.; Levesque, R.C. A specific peptide inhibitor of the class B metallo-beta-lactamase L-1 from Stenotrophomonas maltophilia identified using phage display (2005), J. Antimicrob. Chemother., 55, 252-255.
[Ho 2005] Ho, P.L.; Shek, R.H.; Chow, K.H.; Duan, R.S.; Mak, G.C.; Lai, E.L.; Yam, W.C.; Tsang, K.W.; Lai, W.M. Detection and characterization of extended-spectrum beta-lactamases among bloodstream isolates of Enterobacter spp. in Hong Kong, 2000-2002 (2005), J. Antimicrob. Chemother., 55, 326-332.
[Poirel 2005b] Poirel, L.; Heritier, C.; Nordmann, P. Genetic and biochemical characterization of the chromosome-encoded class B beta-lactamases from Shewanella livingstonensis (SLB-1) and Shewanella frigidimarina (SFB-1) (2005), J. Antimicrob. Chemother., 55, 680-685.
[de la Prieta 2006] de la Prieta, M.C.; Francia, M.V.; Seoane, A.; Lobo, J.M. Characterization of defective beta-lactamase genes in Yersinia enterocolitica (2006), J. Antimicrob. Chemother., 58, 661-664.
[Yamaguchi 2005] Yamaguchi, Y.; Kuroki, T.; Yasuzawa, H.; Higashi, T.; Jin, W.; Kawanami, A.; Yamagata, Y.; Arakawa, Y.; Goto, M.; Kurosaki, H. Probing the role of Asp-120(81) of metallo-beta-lactamase (IMP-1) by site-directed mutagenesis, kinetic studies, and X-ray crystallography (2005), J. Biol. Chem., 280, 20824-20832.
[Garau 2005] Garau, G.; Bebrone, C.; Anne, C.; Galleni, M.; Frere, J.M.; Dideberg, O. A metallo-beta-lactamase enzyme in action: crystal structures of the monozinc carbapenemase CphA and its complex with biapenem (2005), J. Mol. Biol., 345, 785-795.
[Docquier 2003] Docquier, J.D.; Riccio, M.L.; Mugnaioli, C.; Luzzaro, F.; Endimiani, A.; Toniolo, A.; Amicosante, G.; Rossolini, G.M. IMP-12, a new plasmid-encoded metallo-beta-lactamase from a Pseudomonas putida clinical isolate. (2003), Antimicrob. Agents Chemother., 47, 1522-1528.
[Poirel 2006] Poirel, L.; Cabanne, L.; Collet, L.; Nordmann, P. Class II transposon-borne structure harboring metallo-beta-lactamase gene blaVIM-2 in Pseudomonas putida. (2006), Antimicrob. Agents Chemother., 50, 2889-2891.
[Horsfall 2007] Horsfall, L.E.; Garau, G.; Lienard, B.M.; Dideberg, O.; Schofield, C.J.; Frere, J.M.; Galleni, M. Competitive inhibitors of the CphA metallo-beta-lactamase from Aeromonas hydrophila (2007), Antimicrob. Agents Chemother., 51, 2136-2142.
[Hugonnet 2007] Hugonnet, J.E.; Blanchard, J.S. Irreversible inhibition of the Mycobacterium tuberculosis beta-lactamase by clavulanate (2007), Biochemistry, 46, 11998-12004.
[Lienard 2007] Lienard, B.M.; Horsfall, L.E.; Galleni, M.; Frere, J.M.; Schofield, C.J. Inhibitors of the FEZ-1 metallo-beta-lactamase (2007), Bioorg. Med. Chem. Lett., 17, 964-968.
[Mittal 2007] Mittal, S.; Mallik, S.; Sharma, S.;Virdi, J.S. Characteristics of beta-lactamases and their genes (blaA and blaB) in Yersinia intermedia and Y. frederiksenii (2007), BMC Microbiol., 7, 25.
[Kurosaki 2006] Kurosaki, H.; Yamaquchi, Y.; Yasuzawa, H.; Jin, W.; Yamagata, Y.; Arakawa, Y. Probing, inhibition, and crystallographic characterization of metallo-beta -lactamase (IMP-1) with fluorescent agents containing dansyl and thiol groups (2006), ChemMedChem, 1, 969-972.
[Kanj 2008] Kanj, S.S.; Corkill, J.E.; Kanafani, Z.A.; Araj, G.F.; Hart, C.A.; Jaafar, R.; Matar, G.M. Molecular characterisation of extended-spectrum beta-lactamase-producing Escherichia coli and Klebsiella spp. isolates at a tertiary-care centre in Lebanon (2008), Clin. Microbiol. Infect., 14, 501-504.
[Bae 2007] Bae, I.K.; Lee, Y-N.; Jeong, S.H.; Hong, S.G.; Lee, J.H.; Lee, S.H.; Kim, H.J.; Youn, H. Genetic and biochemical characterization of GES-5, an extended-spectrum class A beta-lactamase from Klebsiella pneumoniae (2007), Diagn. Microbiol. Infect. Dis., 58, 465-468.
[Michaux 2008] Michaux, C.; Massant, J.; Kerff, F.; Frere, J.M.; Docquier, J.D.; Vandenberghe, I.; Samyn, B.; Pierrard, A.; Feller, G.; Charlier, P.; Van Beeumen, J.; Wouters, J. Crystal structure of a cold-adapted class C beta-lactamase (2008), FEBS J., 275, 1687-1697.
[Hu 2008a] Hu, G.-Z.; Chen, H.-Y.; Si, H.-B.; Deng, L.-X.; Wei, Z.-Y.; Yuan, L.; Kuang, X.-H. Phenotypic and molecular characterization of TEM-116 extended-spectrum beta-lactamase produced by a Shigella flexneri clinical isolate from chickens (2008), FEMS Microbiol. Lett., 279, 162-166.
[Ishii 2007] Ishii, Y.; Galleni, M.; Ma, L.; Frere, J.-M.; Yamaguchi, K. Biochemical characterisation of the CTX-M-14 beta-lactamase (2007), Int. J. Antimicrob. Agents, 29, 159-164.
[Wyrembak 2007] Wyrembak, P.N.; Babaoglu, K.; Pelto, R.B.; Shoichet, B.K.; Pratt, R.F. O-aryloxycarbonyl hydroxamates: New beta-lactamase inhibitors that cross-link the active Site (2007), J. Am. Chem. Soc., 129, 9548-9549.
[Bhattacharjee 2008] Bhattacharjee, A.; Sen, M.R.; Prakash, P.; Anupurba, S. Role of beta-lactamase inhibitors in enterobacterial isolates producing extended-spectrum beta-lactamases (2008), J. Antimicrob. Chemother., 61, 309-314.
[Zhao 2007] Zhao, W.H.; Hu, Z.Q.; Chen, G.; Matsushita, K.; Fukuchi, K.; Shimamura, T. Characterization of imipenem-resistant Serratia marcescens producing IMP-type and TEM-type beta-lactamases encoded on a single plasmid (2007), Microbiol. Res., 162, 46-52.
[Garza-Ramos 2008] Garza-Ramos, U.; Morfin-Otero, R.; Sader, H.S.; Jones, R.N.; Hernández, E.; Rodriguez-Noriega, E.; Sanchez, A.; Carrillo, B.; Esparza-Ahumada, S.; Silva-Sanchez, J. Metallo-beta-lactamase gene bla(IMP-15) in a class 1 integron, In95, from Pseudomonas aeruginosa clinical isolates from a hospital in Mexico (2008), Antimicrob. Agents Chemother., 52, 2943-2946.
[Juan 2008] Juan, C.; Beceiro, A.; Gutiérrez, O.; Albertí, S.; Garau, M.; Pérez, J.L.; Bou, G.; Oliver, A. Characterization of the new metallo-beta-lactamase VIM-13 and its integron-borne gene from a Pseudomonas aeruginosa clinical isolate in Spain (2008), Antimicrob. Agents Chemother., 52, 3589-3596.
[Takeda 2008] Takeda, S.; Nakai, T.; Ikeda, F.; Hatano, K. Overproduction of a metallo-beta-lactamase by a strong promoter causes high-level imipenem resistance in a clinical isolate of Pseudomonas aeruginosa (2008), Chemotherapy, 54, 181-187.
[Edalucci 2008] Edalucci, E.; Spinelli, R.; Dolzani, L.; Riccio, M.L.; Dubois, V.; Tonin, E.A.; Rossolini, G.M.; Lagatolla, C. Acquisition of different carbapenem resistance mechanisms by an epidemic clonal lineage of Pseudomonas aeruginosa (2008), Clin. Microbiol. Infect., 14, 88-90.
[Motoshima 2008] Motoshima, M.; Yanagihara, K.; Yamamoto, K.; Morinaga, Y.; Matsuda, J.; Sugahara, K.; Hirakata, Y.; Yamada, Y.; Kohno, S.; Kamihira, S. Quantitative detection of metallo-beta-lactamase of blaIMP-cluster-producing Pseudomonas aeruginosa by real-time polymerase chain reaction with melting curve analysis for rapid diagnosis and treatment of nosocomial infection (2008), Diagn. Microbiol. Infect. Dis., 61, 222-226.
[Falagas 2008] Falagas, M.E.; Kanellopoulou, M.D.; Karageorgopoulos, D.E.; Dimopoulos, G.; Rafailidis, P.I.; Skarmoutsou, N.D.; Papafrangas, E.A. Antimicrobial susceptibility of multidrug-resistant Gram negative bacteria to fosfomycin (2008), Eur. J. Clin. Microbiol. Infect. Dis., 27, 439-443.
[Cardoso 2008] Cardoso, O.; Alves, A.F.; Leitao, R. Metallo-beta-lactamase VIM-2 in Pseudomonas aeruginosa isolates from a cystic fibrosis patient (2008), Int. J. Antimicrob. Agents, 31, 375-379.
[Chao 2008] Chao, Z.; Xiao-Feng, W.; Dan-Hong, S.; Jin-Ping, Y.; Nan-Shan, Z. Outbreak of Pseudomonas aeruginosa producing IMP-9-type metallo-beta-lactamase in Guangzhou, China (2008), Int. J. Antimicrob. Agents, 32, 363-365.
[Koh 2008] Koh, T.H.; Yamaguchi, K.; Ishii, Y. Characterisation of the metallo-beta-lactamase VIM-6 and its genetic support (2008), Int. J. Antimicrob. Agents, 32, 446-449.
[Yakupogullari 2008] Yakupogullari, Y.; Poirel, L.; Bernabeu, S.; Kizirgil, A.; Nordmann, P. Multidrug-resistant Pseudomonas aeruginosa isolate co-expressing extended-spectrum beta-lactamase PER-1 and metallo-beta-lactamase VIM-2 from Turkey (2008), J. Antimicrob. Chemother., 61, 221-222.
[Samuelsen 2008a] Samuelsen, O.; Buar๘, L.; Giske, C.G.; Simonsen, G.S.; Aasnaes, B.; Sundsfjord, A. Evaluation of phenotypic tests for the detection of metallo-beta-lactamase-producing Pseudomonas aeruginosa in a low prevalence country (2008), J. Antimicrob. Chemother., 61, 827-830.
[Dubois 2008] Dubois, V.; Arpin, C.; Dupart, V.; Scavelli, A.; Coulange, L.; Andr้, C.; Fischer, I.; Grobost, F.; Brochet, J.P.; Lagrange, I.; Dutilh, B.; Jullin, J.; Noury, P.; Larribet, G.; Quentin, C. Beta-lactam and aminoglycoside resistance rates and mechanisms among Pseudomonas aeruginosa in French general practice (community and private healthcare centres) (2008), J. Antimicrob. Chemother., 62, 316-323.
[Picao 2008] Picao, R.C.; Andrade, S.S.; Nicoletti, A.G.; Campana, E.H.; Moraes, G.C.; Mendes, R.E.; Gales, A.C. Metallo-beta-Lactamase detection: comparative evaluation of double-disk synergy versus combined disk tests for IMP, GIM, SIM, SPM or VIM-producing isolates (2008), J. Clin. Microbiol., 46, 2028-2037.
[Garcia-Saez 2008] Garcia-Saez, I.; Docquier, J.D.; Rossolini, G.M.; Dideberg, O. The three-dimensional structure of VIM-2, a Zn-beta-lactamase from Pseudomonas aeruginosa in its reduced and oxidised form (2008), J. Mol. Biol., 375, 604-611.
[David 2008] David, M.; Lemeland, J.F.; Boyer, S. Emergence of extended-spectrum beta-lactamases in Pseudomonas aeruginosa: about 24 cases at Rouen university hospital (2008), Pathol. Biol., 56, 429-434.
[Kalai Blagui 2008a] Kalai Blagui, S.; Achour, W.; Abdeladhim, A.; Ben Hassen, A. Identification of SHV-type extended spectrum beta-lactamase genes in Pseudomonas aeruginosa by PCR-restriction fragment length polymorphism and insertion site restriction-PCR. (2008), Pathol. Biol., 57, 420-424.
[Sevillano 2008] Sevillano, E.; Gallego, L.; Garcํa-Lobo, J.M. First detection of the OXA-40 carbapenemase in P. aeruginosa isolates, located on a plasmid also found in A. baumannii (2008), Pathol. Biol., 57, 493-495.
[Kalai Blagui 2008b] Kalai Blagui, S.; Achour, W.; Bejaoui, M.; Abdeladhim, A.; Ben Hassen, A. Detection of SHV-1 beta-lactamase in Pseudomonas aeruginosa strains by genetic methods (2008), Pathol. Biol., 57, e73-e75.
[Kim 2009] Kim, S.; Joo, S.; Yoon, S.; Kim, S.; Moon, J.; Ryu, Y.; Kim, K.K.; Kim, T.D. Purification, crystallization and preliminary crystallographic analysis of Est-Y29: a novel oligomeric beta-lactamase (2009), Acta Crystallogr. Sect. F, 65, 310-312.
[Stoczko 2008] Stoczko, M.; Frere, J.; Rossolini, G.M.; Docquier, J. Functional diversity among metallo-beta -lactamases: characterization of the CAR-1 enzyme of Erwinia carotovora (2008), Antimicrob. Agents Chemother., 52, 2473-2479.
[Samuelsen 2008b] Samuelsen, O.; Castanheira, M.; Walsh, T.R.; Spencer, J. Kinetic characterization of VIM-7, a divergent member of the VIM metallo-beta -lactamase family (2008), Antimicrob. Agents Chemother., 52, 2905-2908.
[Mammeri 2009] Mammeri, H.; Galleni, M.; Nordmann, P. Role of the Ser-287-Asn replacement in the hydrolysis spectrum extension of AmpC beta -lactamases in Escherichia coli (2009), Antimicrob. Agents Chemother., 53, 323-326.
[Nagano 2009] Nagano, Y.; Nagano, N.; Wachino, J.; Ishikawa, K.; Arakawa, Y. Novel chimeric beta -lactamase CTX-M-64, a hybrid of CTX-M-15-like and CTX-M-14 beta -lactamases, found in a Shigella sonnei strain resistant to various oxyimino-cephalosporins, including ceftazidime (2009), Antimicrob. Agents Chemother., 53, 69-74.
[Bebrone 2008] Bebrone, C.; Anne, C.; Kerff, F.; Garau, G.; De Vriendt, K.; Lantin, R.; Devreese, B.; Van Beeumen, J.; Dideberg, O.; Frere, J.; Galleni, M. Mutational analysis of the zinc- and substrate-binding sites in the CphA metallo-beta -lactamase from Aeromonas hydrophila (2008), Biochem. J., 414, 151-159.
[Pelto 2008] Pelto, R.B.; Pratt, R.F. Kinetics and mechanism of inhibition of a serine beta -lactamase by O-aryloxycarbonyl hydroxamates (2008), Biochemistry, 47, 12037-12046.
[Adediran 2008] Adediran, S.A.; Pratt, R.F. Inhibition of serine beta -lactamases by vanadate-catechol complexes (2008), Biochemistry, 47, 9467-9474.
[Perumal 2008] Perumal, S.K.; Adediran, S.A.; Pratt, R.F. beta -Ketophosphonates as beta -lactamase inhibitors: Intramolecular cooperativity between the hydrophobic subsites of a class D beta -lactamase (2008), Bioorg. Med. Chem., 16, 6987-6994.
[Ahmed 2008] Ahmed, A.M.; Shimamoto, T. Emergence of a cefepime- and cefpirome-resistant Citrobacter freundii clinical isolate harbouring a novel chromosomally encoded AmpC beta -lactamase, CMY-37 (2008), Int. J. Antimicrob. Agents, 32, 256-261.
[Chen 2009] Chen, Y.; Cheng, J.; Wang, Q.; Ye, Y.; Li, J.; Zhang, X. ACT-3, a novel plasmid-encoded class C beta -lactamase in a Klebsiella pneumoniae isolate from China (2009), Int. J. Antimicrob. Agents, 33, 95-96.
[Sharma 2008] Sharma, N.; Hu, Z.; Crowder, M.W.; Bennett, B. Conformational changes in the metallo-beta -lactamase ImiS during the catalytic reaction: An EPR spectrokinetic study of Co(II)-spin label interactions (2008), J. Am. Chem. Soc., 130, 8215-8222.
[Perez-Llarena 2008] Perez-Llarena, F.J.; Cartelle, M.; Mallo, S.; Beceiro, A.; Perez, A.; Villanueva, R.; Romero, A.; Bonnet, R.; Bou, G. Structure-function studies of arginine at position 276 in CTX-M beta -lactamases (2008), J. Antimicrob. Chemother., 61, 792-797.
[Fenollar-Ferrer 2008] Fenollar-Ferrer, C.; Frau, J.; Donoso, J.; Munoz, F. Evolution of class C beta -lactamases: factors influencing their hydrolysis and recognition mechanisms (2008), Theor. Chem. Acc., 121, 209-218.
[De Luca 2010] De Luca, F.; Giraud-Morin, C.; Rossolini, G.M.; Docquier, J.D.; Fosse, T. Genetic and biochemical characterization of TRU-1, the endogenous class C beta-lactamase from Aeromonas enteropelogenes (2010), Antimicrob. Agents Chemother., 54, 1547-1554.
[Bent 2010] Bent, Z.W.; Young, G.M. Contribution of BlaA and BlaB beta-lactamases to antibiotic susceptibility of Yersinia enterocolitica biovar 1B (2010), Antimicrob. Agents Chemother., 54, 4000-4002.
[Doublet 2010] Doublet, B.; Robin, F.; Casin, I.; Fabre, L.; Le Fleche, A.; Bonnet, R.; Weill, F.X. Molecular and biochemical characterization of the natural chromosome-encoded class A beta-lactamase from Pseudomonas luteola (2010), Antimicrob. Agents Chemother., 54, 45-51.
[Schneider 2009] Schneider, K.D.; Karpen, M.E.; Bonomo, R.A.; Leonard, D.A.; Powers, R.A. The 1.4 A crystal structure of the class D beta-lactamase OXA-1 complexed with doripenem (2009), Biochemistry, 48, 11840-11847.
[Drawz 2009] Drawz, S.M.; Bethel, C.R.; Hujer, K.M.; Hurless, K.N.; Distler, A.M.; Caselli, E.; Prati, F.; Bonomo, R.A. The role of a second-shell residue in modifying substrate and inhibitor interactions in the SHV beta-lactamase: a study of ambler position Asn276 (2009), Biochemistry, 48, 4557-4566.
[Hanes 2009] Hanes, M.S.; Jude, K.M.; Berger, J.M.; Bonomo, R.A.; Handel, T.M. Structural and biochemical characterization of the interaction between KPC-2 beta-lactamase and beta-lactamase inhibitor protein (2009), Biochemistry, 48, 9185-9193.
[Tremblay 2010] Tremblay, L.W.; Fan, F.; Blanchard, J.S. Biochemical and structural characterization of Mycobacterium tuberculosis beta-lactamase with the carbapenems ertapenem and doripenem (2010), Biochemistry, 49, 3766-3773.
[Hiraiwa 2009] Hiraiwa, Y.; Morinaka, A.; Fukushima, T.; Kudo, T. Metallo-beta-lactamase inhibitory activity of phthalic acid derivatives (2009), Bioorg. Med. Chem. Lett., 19, 5162-5165.
[Sauvage 2009] Sauvage, E.; Zervosen, A.; Dive, G.; Herman, R.; Amoroso, A.; Joris, B.; Fonze, E.; Pratt, R.F.; Luxen, A.; Charlier, P.; Kerff, F. Structural basis of the inhibition of class A beta-lactamases and penicillin-binding proteins by 6-beta-iodopenicillanate (2009), J. Am. Chem. Soc., 131, 15262-15269.
[Risso 2009] Risso, V.A.; Primo, M.E.; Ermacora, M.R. Re-engineering a beta-lactamase using prototype peptides from a library of local structural motifs (2009), Protein Sci., 18, 440-449.
[Borgianni 2011] Borgianni, L.; Prandi, S.; Salden, L.; Santella, G.; Hanson, N.D.; Rossolini, G.M.; Docquier, J.D. Genetic context and biochemical characterization of the IMP-18 metallo-beta-lactamase identified in a Pseudomonas aeruginosa isolate from the United States (2011), Antimicrob. Agents Chemother., 55, 140-145.
[Santella 2011] Santella, G.; Docquier, J.D.; Gutkind, G.; Rossolini, G.M.; Radice, M. Purification and biochemical characterization of IMP-13 metallo-beta-lactamase (2011), Antimicrob. Agents Chemother., 55, 399-401.
[Lee 2011] Lee, K.; Yum, J.H.; Yong, D.; Jeong, S.H.; Rossolini, G.M.; Docquier, J.D.; Chong, Y. Biochemical characterization of the TEM-107 extended-spectrum beta-lactamase in a Klebsiella pneumoniae isolate from South Korea (2011), Antimicrob. Agents Chemother., 55, 5930-5932.
[El Salabi 2012] El Salabi, A.; Borra, P.S.; Toleman, M.A.; Samuelsen, O.; Walsh, T.R. Genetic and biochemical characterization of a novel metallo-beta-lactamase, TMB-1, from an Achromobacter xylosoxidans strain isolated in Tripoli, Libya (2012), Antimicrob. Agents Chemother., 56, 2241-2245.
[Matsumoto 2012] Matsumoto, T.; Nagata, M.; Ishimine, N.; Kawasaki, K.; Yamauchi, K.; Hidaka, E.; Kasuga, E.; Horiuchi, K.; Oana, K.; Kawakami, Y.; Honda, T. Characterization of CIA-1, an Ambler class A extended-spectrum beta-lactamase from Chryseobacterium indologenes (2012), Antimicrob. Agents Chemother., 56, 588-590.
[Griffin 2011] Griffin, D.H.; Richmond, T.K.; Sanchez, C.; Moller, A.J.; Breece, R.M.; Tierney, D.L.; Bennett, B.; Crowder, M.W. Structural and kinetic studies on metallo-beta-lactamase IMP-1 (2011), Biochemistry, 50, 9125-9134.
[Schlesinger 2011] Schlesinger, S.R.; Kim, S.G.; Lee, J.S.; Kim, S.K. Purification development and characterization of the zinc-dependent metallo-beta-lactamase from Bacillus anthracis (2011), Biotechnol. Lett., 33, 1417-1422.
[Mohamed 2011] Mohamed, M.S.; Hussein, W.M.; McGeary, R.P.; Vella, P.; Schenk, G.; Abd El-Hameed, R.H. Synthesis and kinetic testing of new inhibitors for a metallo-beta-lactamase from Klebsiella pneumonia and Pseudomonas aeruginosa (2011), Eur. J. Med. Chem., 46, 6075-6082.
[Oguri 2014] Oguri, T.; Furuyama, T.; Okuno, T.; Ishii, Y.; Tateda, K.; Bonomo, R.A.; Shimizu-Ibuka, A. Crystal structure of Mox-1, a unique plasmid-mediated class C beta-lactamase with hydrolytic activity towards moxalactam (2014), Antimicrob. Agents Chemother., 58, 3914-3920.
[Hwang 2014] Hwang, J.; Cho, K.H.; Song, H.; Yi, H.; Kim, H.S. Deletion mutations conferring substrate spectrum extension in the class A beta-lactamase (2014), Antimicrob. Agents Chemother., 58, 6265-6269.
[Xu 2012] Xu, H.; Hazra, S.; Blanchard, J.S. NXL104 irreversibly inhibits the beta-lactamase from Mycobacterium tuberculosis (2012), Biochemistry, 51, 4551-4557.
[Chow 2013] Chow, C.; Xu, H.; Blanchard, J.S. Kinetic characterization of hydrolysis of nitrocefin, cefoxitin, and meropenem by beta-lactamase from Mycobacterium tuberculosis (2013), Biochemistry, 52, 4097-4104.
[Hazra 2014] Hazra, S.; Xu, H.; Blanchard, J.S. Tebipenem, a new carbapenem antibiotic, is a slow substrate that inhibits the beta-lactamase from Mycobacterium tuberculosis (2014), Biochemistry, 53, 3671-3678.
[Stewart 2015] Stewart, N.K.; Smith, C.A.; Frase, H.; Black, D.J.; Vakulenko, S.B. Kinetic and structural requirements for carbapenemase activity in GES-type beta-lactamases (2015), Biochemistry, 54, 588-597.
[Yamaguchi 2015] Yamaguchi, Y.; Matsueda, S.; Matsunaga, K.; Takashio, N.; Toma-Fukai, S.; Yamagata, Y.; Shibata, N.; Wachino, J.; Shibayama, K.; Arakawa, Y.; Kurosaki, H. Crystal structure of IMP-2 metallo-beta-lactamase from Acinetobacter spp.: comparison of active-site loop structures between IMP-1 and IMP-2 (2015), Biol. Pharm. Bull., 38, 96-101.
[Zhang 2014] Zhang, Y.L.; Yang, K.W.; Zhou, Y.J.; LaCuran, A.E.; Oelschlaeger, P.; Crowder, M.W. Diaryl-substituted azolylthioacetamides: Inhibitor discovery of New Delhi metallo-beta-lactamase-1 (NDM-1) (2014), ChemMedChem, 9, 2445-2448.
[Papp-Wallace 2014] Papp-Wallace, K.M.; Mallo, S.; Bethel, C.R.; Taracila, M.A.; Hujer, A.M.; Fernandez, A.; Gatta, J.A.; Smith, K.M.; Xu, Y.; Page, M.G.; Desarbre, E.; Bou, G.; Bonomo, R.A. A kinetic analysis of the inhibition of FOX-4 beta-lactamase, a plasmid-mediated AmpC cephalosporinase, by monocyclic beta-lactams and carbapenems (2014), J. Antimicrob. Chemother., 69, 682-690.
[Dubee 2015] Dubee, V.; Bernut, A.; Cortes, M.; Lesne, T.; Dorchene, D.; Lefebvre, A.L.; Hugonnet, J.E.; Gutmann, L.; Mainardi, J.L.; Herrmann, J.L.; Gaillard, J.L.; Kremer, L.; Arthur, M. beta-Lactamase inhibition by avibactam in Mycobacterium abscessus (2015), J. Antimicrob. Chemother., 70, 1051-1058.
[Che 2014] Che, T.; Bethel, C.R.; Pusztai-Carey, M.; Bonomo, R.A.; Carey, P.R. The different inhibition mechanisms of OXA-1 and OXA-24 beta-lactamases are determined by the stability of active site carboxylated lysine (2014), J. Biol. Chem., 289, 6152-6164.
[Khan 2014] Khan, A.; Faheem, M.; Danishuddin, M.; Khan, A.U. Evaluation of inhibitory action of novel non beta-lactam inhibitor against Klebsiella pneumoniae carbapenemase (KPC-2) (2014), PLoS ONE, 9, e108246.
[Cha 2016] Cha, S.S.; An, Y.J. Crystal structure of EstSRT1, a family VIII carboxylesterase displaying hydrolytic activity toward oxyimino cephalosporins (2016), Biochem. Biophys. Res. Commun., 478, 818-824 .
[White 2019] White, D.S.; Choy, C.J.; Moural, T.W.; Martin, S.E.; Wang, J.; Gargaro, S.; Kang, C.; Berkman, C.E. Bis(benzoyl) phosphate inactivators of beta-lactamase C from Mtb (2019), Bioorg. Med. Chem. Lett., 29, 2116-2118 .
[Kumar 2018] Kumar, G.; Biswal, S.; Nathan, S.; Ghosh, A.S. Glutamate residues at positions 162 and 164 influence the beta-lactamase activity of SHV-14 obtained from Klebsiella pneumoniae (2018), FEMS Microbiol. Lett., 365, fnx259 .
[Kumar 2019] Kumar, G.; Issa, B.; Biswal, S.; Jain, D.; Bhattacharjee, A.; Ghosh, A.S. Glutamic acid at position 152 and serine at position 191 are the key residues required for the metallo-beta-lactamase activity of NDM-7 (2019), Int. J. Antimicrob. Agents, 55, 105824 .
[Avci 2016] Avci, F.G.; Altinisik, F.E.; Vardar Ulu, D.; Ozkirimli Olmez, E.; Sariyar Akbulut, B. An evolutionarily conserved allosteric site modulates beta-lactamase activity (2016), J. Enzyme Inhib. Med. Chem., 31, 33-40 .
[Li 2015] Li, S.; Zhu, Z.C.; Wang, L.; Zhou, Y.F.; Tang, Y.J.; Miao, Z.M. Prevalence and characterization of extended-spectrum beta-lactamase-producing Enterobacteriaceae in spring waters (2015), Lett. Appl. Microbiol., 61, 544-548 .
[Banerjee 2019] Banerjee, A.; Bardhan, R.; Chowdhury, M.; Joardar, S.N.; Isore, D.P.; Batabyal, K.; Dey, S.; Sar, T.K.; Bandyopadhyay, S.; Dutta, T.K.; Samanta, I. Characterization of beta-lactamase and biofilm producing Enterobacteriaceae isolated from organized and backyard farm ducks (2019), Lett. Appl. Microbiol., 69, 110-115 .
[Wei 2015] Wei, D.D.; Wan, L.G.; Yu, Y.; Xu, Q.F.; Deng, Q.; Cao, X.W.; Liu, Y. Characterization of extended-spectrum beta-lactamase, carbapenemase, and plasmid quinolone determinants in Klebsiella pneumoniae isolates carrying distinct types of 16S rRNA methylase genes, and their association with mobile genetic elements (2015), Microb. Drug Resist., 21, 186-193 .
[Porres-Osante 2015] Porres-Osante, N.; Saenz, Y.; Somalo, S.; Torres, C. Characterization of beta-lactamases in faecal Enterobacteriaceae recovered from healthy humans in Spain focusing on AmpC polymorphisms (2015), Microb. Ecol., 70, 132-140 .
[Lee 2016] Lee, D.; Das, S.; Dawson, N.L.; Dobrijevic, D.; Ward, J.; Orengo, C. Novel computational protocols for functionally classifying and characterising serine beta-lactamases (2016), PLoS Comput. Biol., 12, e1004926 .
[Bansal 2017] Bansal, A.; Kar, D.; Pandey, S.D.; Matcha, A.; Kumar, N.G.; Nathan, S.; Ghosh, A.S. A tyrosine residue along with a glutamic acid of the omega-like loop governs the beta-lactamase activity of MSMEG_4455 in Mycobacterium smegmatis (2017), Protein J., 36, 220-227 .